# T-box(Pro) regulon

Organism: Bacillus halodurans C-125
Source: RegPrecise 3
Regulator type: RNA regulatory element
Size: 3 genes in 1 operons
Method: comparative genomics reconstruction; positions are relative to the first gene's start codon

Regulated operons:
Operon proB-proA-proI
  Element: ATTGCAGGCAATGAG... at -255 (score 92.4)
  proB (BH1505): Glutamate 5-kinase (EC 2.7.2.11)
  proA (BH1504): Gamma-glutamyl phosphate reductase (EC 1.2.1.41)
  proI (BH1503): Pyrroline-5-carboxylate reductase (EC 1.5.1.2)

Biological process: Amino acid metabolism
Effector: Pro-tRNA
Regulator family: RF00230
Regulog: T-box(Pro) - Bacillales
